Pathway figure: Syngas Fermentation for the Production of Bio-Based Polymers: A Review
Paper: Syngas Fermentation for the Production of Bio-Based Polymers: A Review. Nirpesh Dhakal, et al. Polymers (Basel). 2021 Nov;13(22):3917. PMC8618084, F2
Possible Homo sapiens genes, matched automatically to the figure's text: MTR, HBD

Caption: Metabolic processes for syngas conversion to diverse products through the Wood–Ljungdahl pathway (modified from Ciliberti et al. (2020)) []. (a) Conversion of syngas to acetyl-CoA and (b) conversion of acetyl-CoA to fermentation products. Abbreviations: AAD, alcohol/aldehyde dehydrogenase; ACS, acetyl-CoA synthase; ADH, alcohol dehydrogenase; AK, acetate kinase; ALDC, acetolactate decarboxylase; ALS, acetolactate synthase; AOR, aldehyde:ferredoxin-oxidoreductase; BCD, butyryl-CoA dehydrogenase; BK, butyrate kinase; CODH, CO dehydrogenase; Co-Fes-P, corrinoid iron-sulfur protein; CRT, crotonase; FDH, formate dehydrogenase; FTS, formyl-THF synthetase; HBD, 3-hydroxybutyryl-CoA dehydrogenase; HYA, hydrogenase; MTC, methenyl-THF cylcohydrolase; MTD, methylene-THF dehydrogenase; MTR, methyltransferase; MTRS, methylene-THF reductase; PFOR, pyruvate:ferredoxin oxidoreductase; PTA, phosphotransacetylase; PTB, phosphotransbutyrylase; THF, tetrahydrofolate; THL, thiolase.
